Reaction: ubiquinol-9 (MNXM1094084) + O2 (MNXM735438) + methane (MNXM739586) = ubiquinone-9 (MNXM1363635) + methanol (MNXM729799) + H2O (WATER)
Mass and charge balanced.
Compounds:
- ubiquinol-9 (MNXM1094084; chebi:84424), C54H84O4, charge 0, SMILES COC1=C(O)C(C)=C(C/C=C(\C)CC/C=C(\C)CC/C=C(\C)CC/C=C(\C)CC/C=C(\C)CC/C=C(\C)CC/C=C(\C)CC/C=C(\C)CCC=C(C)C)C(O)=C1OC
- O2 (MNXM735438; chebi:15379), O2, charge 0, SMILES O=O
- methane (MNXM739586; chebi:16183), CH4, charge 0, SMILES [H]C([H])([H])[H]
- ubiquinone-9 (MNXM1363635; chebi:18160), C54H82O4, charge 0, SMILES COC1=C(OC)C(=O)C(C/C=C(\C)CC/C=C(\C)CC/C=C(\C)CC/C=C(\C)CC/C=C(\C)CC/C=C(\C)CC/C=C(\C)CC/C=C(\C)CCC=C(C)C)=C(C)C1=O
- methanol (MNXM729799; chebi:17790), CH4O, charge 0, SMILES [H]OC([H])([H])[H]
- H2O (WATER; mnx:WATER), H2O, charge 0, SMILES [H]O[H]

The same reaction in each source database:
- ModelSEED: O2 + Methane + ubiquinol(9) = H2O + Methanol + Ubiquinone-9

Names: methane,quinol:oxygen oxidoreductase; RXN-12219.c.metaexp.CPD-9957_UBIQUINONE-9; methane monooxygenase (particulate); RXN-12219.e.metaexp.CPD-9957_UBIQUINONE-9
EC numbers: 1.14.18.3 (methane monooxygenase (particulate))
Source identifiers: ModelSEED rxn37118, ModelSEED rxn37125
MetaNetX MNXR182199
